Metribolone
Pan troglodytes, Comparative Toxicogenomics Database, MeSH D015741

Metribolone binds to protein:
- AR (PMID 30649549)
